Candidate Homo sapiens genes, from OCR of the figure and alias matching: FGD1, TNFSF14, BBS9, NGLY1, FBN1

Caption: A. A schematic of the hexosamine biosynthetic pathway that converts the glycolysis intermediate fructose-6-phosphate (Fru-6-P) to UDP-GlcNAc showing the addition of nitrogen into the pathway from the amide side-chain of Gln. UDP-GlcNAc goes on to generate UDP-GalNAc and CMP-Neu5Ac so that the aminosugars GlcNAc (blue square), GalNAc (yellow square), or Neu5Ac (purple diamond) in glycoconjugates will have an additional +1 dalton to their mass if amide-15N-Gln is used as the nitrogen donor. Glc, glucose; GlcN, glucosamine. B. Schematic of the IDAWG in vivo cell culture labeling strategy for comparative glycomics. Amide-15N-Gln or Gln is added to the media to label cultured cells. Upon harvesting cells can be combined, then N-linked and O-linked glycans isolated from digested proteins for permethylation and tandem mass spectrometry analysis.
Paper: IDAWG: Metabolic incorporation of stable isotope labels for quantitative glycomics of cultured cells. Ron Orlando, et al. J Proteome Res. ;8(8):3816-3823. PMC4141490, F1
Pathway figure: IDAWG: Metabolic incorporation of stable isotope labels for quantitative glycomics of cultured cells
